Pathway figure: Biological schematic demonstrating that Uro A intercedes its antitumor effects by targeting PI3K/AKT/mTOR kinase pathways
Paper: Urolithin A, a novel natural compound to target PI3K/AKT/mTOR pathway in pancreatic cancer. Tulasigeri M. Totiger, et al. Mol Cancer Ther. ;18(2):301-311. PMC6363854, F6

Caption: Biological schematic demonstrating that Uro A intercedes its antitumor effects by targeting PI3K/AKT/mTOR kinase pathways. Additionally, Uro A acts on macrophages, Tregs and MDSCs and thus inhibits tumor growth which enhances survival.
